Organism: Homo sapiens
Source: CollecTRI2
Regulator class: DNA-binding transcription factor
Content: signed links from curated resources and from text mining of abstracts (ExTRI2); counts in brackets are statements of an increase or a decrease

Activated targets (26):
- PDC (phosducin): ExTRI2; PMID 34192607
- SAG (S-antigen visual arrestin): ExTRI2, GOA; PMID 14744875
- RCVRN (recoverin): ExTRI2 (4 up, 0 down); PMID 34192607, 24456169, 16123446, 15557469
- ATP7B (ATPase copper transporting beta): ExTRI2; PMID 9465110
- NAT1 (N-acetyltransferase 1): ExTRI2; PMID 9465110
- ASMT (acetylserotonin O-methyltransferase): ExTRI2; PMID 9465110
- RHO (rhodopsin): ExTRI2, TRRUST, SIGNOR, NTNU Curated (17 up, 6 down); PMID 15277472, 24301678, 11007889, 17653056, 27977714, 14744875, 32318566, 11880494 and 17 more
- CAT (catalase): ExTRI2 (2 up, 0 down); PMID 10348924
- NR2E3 (nuclear receptor subfamily 2 group E member 3): ExTRI2, TRRUST (3 up, 0 down); PMID 18294621, 26235913, 15689355
- BEST1 (bestrophin 1): ExTRI2, TRRUST, SIGNOR (5 up, 0 down); PMID 18849347
- IMPDH1 (inosine monophosphate dehydrogenase 1): ExTRI2; PMID 11875050
- NRL (neural retina leucine zipper): ExTRI2 (2 up, 0 down); PMID 21865162, 21673114, 26235913
- IMPG2 (interphotoreceptor matrix proteoglycan 2): ExTRI2; PMID 34192607
- VEGFA (vascular endothelial growth factor A): ExTRI2; PMID 22516064
- KNTC1 (kinetochore associated 1): ExTRI2; PMID 22006320
- GRK1 (G protein-coupled receptor kinase 1): ExTRI2; PMID 16123446
- PDE6C (phosphodiesterase 6C): ExTRI2; PMID 24456169
- ARGFX (arginine-fifty homeobox): ExTRI2; PMID 20565723
- RS1 (retinoschisin 1): ExTRI2, TRRUST, SIGNOR, GEREDB (5 up, 0 down); PMID 18927113, 23565263, 21392589
- OPN1SW (opsin 1, short wave sensitive): ExTRI2 (2 up, 1 down); PMID 19014374, 16574740, 25392503
- PDE6A (phosphodiesterase 6A): ExTRI2, NTNU Curated (9 up, 0 down); PMID 15001570
- RBP3 (retinol binding protein 3): ExTRI2, TRRUST, SIGNOR (11 up, 5 down); PMID 12409453, 15277472, 11934446, 10354480, 11597600, 14744875, 10348924, 9792858 and 4 more
- FRMPD1 (FERM and PDZ domain containing 1): ExTRI2 (3 up, 0 down); PMID 30445545
- AANAT (aralkylamine N-acetyltransferase): ExTRI2 (2 up, 0 down); PMID 24877634, 24877149
- ARR3 (arrestin 3): ExTRI2 (3 up, 0 down); PMID 25757744, 15363854, 9931451
- KCNV2 (potassium voltage-gated channel modifier subfamily V member 2): ExTRI2; PMID 24664678

Repressed targets (13):
- SMAD7 (SMAD family member 7): ExTRI2; PMID 34192607
- GLI1 (GLI family zinc finger 1): ExTRI2; PMID 27207839
- PAX6 (paired box 6): ExTRI2, GEREDB (0 up, 3 down); PMID 18172122, 19850845, 16799048
- PMEPA1 (prostate transmembrane protein, androgen induced 1): ExTRI2; PMID 34192607
- KLF2 (KLF transcription factor 2): ExTRI2; PMID 34192607
- PCNA (proliferating cell nuclear antigen): ExTRI2, GEREDB (0 up, 3 down); PMID 18172122, 19850845
- PDE6B (phosphodiesterase 6B): ExTRI2 (2 up, 1 down); PMID 14744875, 17141759, 18854042
- POU5F1 (POU class 5 homeobox 1): ExTRI2, GEREDB (0 up, 3 down); PMID 18172122, 19850845
- HOXC4 (homeobox C4): ExTRI2; PMID 21797868
- SAMD7 (sterile alpha motif domain containing 7): ExTRI2 (3 up, 2 down); PMID 23565263, 26887858
- OPN4 (opsin 4): ExTRI2; PMID 24865246
- ISL2 (ISL LIM homeobox 2): ExTRI2; PMID 37649242
- FOS (Fos proto-oncogene, AP-1 transcription factor subunit): ExTRI2; PMID 24865246

Targets with no sign in the literature, given a positive sign by the database's default rules (25):
- NXNL1 (nucleoredoxin like 1): ExTRI2; PMID 20949100
- RIMS2 (regulating synaptic membrane exocytosis 2): ExTRI2; PMID 30084954
- MPP4 (MAGUK p55 scaffold protein 4): ExTRI2; PMID 30084954
- RP1 (RP1 axonemal microtubule associated): ExTRI2; PMID 15967807
- ABCA4 (ATP binding cassette subfamily A member 4): ExTRI2; PMID 15967807
- SIX2 (SIX homeobox 2): ExTRI2; PMID 28842839
- ZHX2 (zinc fingers and homeoboxes 2): ExTRI2; PMID 10777480
- RIMS1 (regulating synaptic membrane exocytosis 1): ExTRI2; PMID 30084954
- TOP2B (DNA topoisomerase II beta): ExTRI2; PMID 25034690
- DLG4 (discs large MAGUK scaffold protein 4): ExTRI2; PMID 30084954
- UNC119 (unc-119 lipid binding chaperone): ExTRI2; PMID 30084954
- EGFLAM (EGF like, fibronectin type III and laminin G domains): ExTRI2; PMID 30084954
- PRPH (peripherin): ExTRI2; PMID 14744875
- GNAT1 (G protein subunit alpha transducin 1): ExTRI2; PMID 20463752
- FSCN2 (fascin actin-bundling protein 2, retinal): ExTRI2, NTNU Curated; PMID 10783262
- SAMD11 (sterile alpha motif domain containing 11): ExTRI2; PMID 16539743, 23978614, 27734943
- RGS11 (regulator of G protein signaling 11): ExTRI2; PMID 30084954
- GUCY2D (guanylate cyclase 2D, retinal): ExTRI2; PMID 15967807
- RGS7 (regulator of G protein signaling 7): ExTRI2; PMID 30084954
- ENO1 (enolase 1): ExTRI2; PMID 15299977
- FAM161A (FAM161 centrosomal protein A): ExTRI2; PMID 20705278, 24664697
- AVP (arginine vasopressin): ExTRI2; PMID 23784879
- CLEC3B (C-type lectin domain family 3 member B): ExTRI2; PMID 15299977
- NT5E (5'-nucleotidase ecto): ExTRI2; PMID 19515998
- PRPH2 (peripherin 2): ExTRI2; PMID 20447394

Regulator: CRX (cone-rod homeobox)
